ROS contribute to ICAM-1 and PD-L1 induction in salivary gland epithelial cells through a JAK(1/)2/STAT3 pathway
JAK Inhibitors and Oxidative Stress Control. Amandine Charras, et al. Front Immunol. 2019;10:2814. PMC6908489, F4

ROS contribute to ICAM-1 and PD-L1 induction in salivary gland epithelial cells through a JAK(1/)2/STAT3 pathway. ICAM-1 upregulation leads to SGEC activation and induces lymphocytic infiltration. PD-L1 reduces T-cell activation and IFNγ production on one hand but, on the other hand, contributes to SGECs activation and disease perpetuation as it increases salivary gland epithelial cell survival and reduces pro-inflammatory TH1 cell-mediated activation and toxicity. JAK(1/)2 inhibitors, AG490 and ruxolitinib, as well as NAC reverse this process as described in . IFN(α/γ), interferon α/γ, ICAM-1, intracellular adhesion molecule-1; PD-L1, programmed death ligand 1; TH1, T helper 1 lymphocyte; ROS, reactive oxygen species; H2O2, hydrogen peroxide; TYK, tyrosine kinase; JAK, janus kinase; STAT, signal transducer and activator of transcription.

Text mining of the figure suggests these Homo sapiens genes: ICAM1, JAK1, STAT3, IFNG
